Pathway: fatty acid biosynthesis
Organism: Pseudomonas paraeruginosa (strain DSM 24068 / PA7) (Pseudomonas aeruginosa (strain PA7))

Class: Lipid metabolism

Member: 3-hydroxydecanoyl-[acyl-carrier-protein] dehydratase, gene fabA (PSPA7_3664), UniProt A6V7I3, EC 4.2.1.59, 5.3.3.14
  a (3R)-hydroxyacyl-[ACP] = a (2E)-enoyl-[ACP] + H2O [RHEA:13097]
  (3R)-hydroxydecanoyl-[ACP] = (2E)-decenoyl-[ACP] + H2O [RHEA:41860]
  (2E)-decenoyl-[ACP] = (3Z)-decenoyl-[ACP] [RHEA:23568]
  Location: Cytoplasm
  Function: Necessary for the introduction of cis unsaturation into fatty acids. Catalyzes the dehydration of (3R)-3-hydroxydecanoyl-ACP to E-(2)-decenoyl-ACP and then its isomerization to Z-(3)-decenoyl-ACP. Can catalyze the dehydratase reaction for beta-hydroxyacyl-ACPs with saturated chain lengths up to 16:0, being most active on intermediate chain length.
  Evidence for the pathway: by sequence model
Member: Enoyl-[acyl-carrier-protein] reductase [NADH], gene fabV (PSPA7_2211), UniProt A6V3E8, EC 1.3.1.9
  a 2,3-saturated acyl-[ACP] + NAD(+) = a (2E)-enoyl-[ACP] + NADH + H(+) [RHEA:10240]
  Function: Involved in the final reduction of the elongation cycle of fatty acid synthesis (FAS II). Catalyzes the reduction of a carbon-carbon double bond in an enoyl moiety that is covalently linked to an acyl carrier protein (ACP).
  Evidence for the pathway: by sequence model
